# aldosterone
Type: small molecule
Organism: Homo sapiens
Identifier: CHEBI:27584

Curated causal relations that act on it:
- CYP11B2 (Cytochrome P450 11B2, mitochondrial) up-regulates the quantity of aldosterone (small molecule) by chemical modification.
  Evidence (PMID 33117906; Homo sapiens, zona glomerulosa): The zona glomerulosa lacks the 17alpha-hydroxylase enzyme, committing pregnenolone to the exclusive production of aldosterone. In the adrenal steroidogenic pathway, 21-hydroxylase (P450c21) catalyzes the conversion of 17-hydroxyprogesterone (17OHP) to 11-deoxycortisol to form cortisol and the conversion of progesterone to 11-deoxycorticosterone to form aldosterone
- 18-hydroxycorticosterone (small molecule) up-regulates the quantity of aldosterone (small molecule) as its precursor.
  Evidence (PMID 33117906; Homo sapiens, zona glomerulosa): The zona glomerulosa lacks the 17alpha-hydroxylase enzyme, committing pregnenolone to the exclusive production of aldosterone. In the adrenal steroidogenic pathway, 21-hydroxylase (P450c21) catalyzes the conversion of 17-hydroxyprogesterone (17OHP) to 11-deoxycortisol to form cortisol and the conversion of progesterone to 11-deoxycorticosterone to form aldosterone